MNXR170394: reaction in the MetaNetX namespace

Reaction: 3-oxo-(5Z)-dodecenoyl-[ACP] (MNXM1090816) + holo-[ACP] (MNXM1091285) + CO2 (MNXM13) = (3Z)-decenoyl-[ACP] (MNXM1091338) + carboxyacetyl-[acyl-carrier protein] (MNXM731937)
Not balanced or not checked.
Compounds:
- 3-oxo-(5Z)-dodecenoyl-[ACP] (MNXM1090816; rheaG:14042)
- holo-[ACP] (MNXM1091285; rheaG:9685)
- CO2 (MNXM13; chebi:16526), CO2, charge 0, SMILES O=C=O
- (3Z)-decenoyl-[ACP] (MNXM1091338; rheaG:9927)
- carboxyacetyl-[acyl-carrier protein] (MNXM731937; chebi:17330), C3H3O3S*, charge 0, SMILES [*]SC(=O)CC(=O)O

The same reaction in each source database:
- Rhea 54940: (3Z)-decenoyl-[ACP] + malonyl-[ACP] + H(+) = 3-oxo-(5Z)-dodecenoyl-[ACP] + holo-[ACP] + CO2
